N(7)-methylguanine-tRNA biosynthesis in Saccharomyces cerevisiae (strain YJM789) (Baker's yeast)

Class: tRNA modification

Member: tRNA (guanine-N(7)-)-methyltransferase, gene TRM8, UniProt A6ZXD2, EC 2.1.1.33
  guanosine(46) in tRNA + S-adenosyl-L-methionine = N(7)-methylguanosine(46) in tRNA + S-adenosyl-L-homocysteine [RHEA:42708]
  Location: Nucleus
  Function: Methyltransferase that catalyzes the formation of N(7)-methylguanine at position 46 (m7G46) in tRNA, a modification required to maintain stability of tRNAs; its absence resulting in tRNA decay. Both the D-stem and T-stem structures of tRNAs are required for efficient methyltransferase activity.
  Evidence for the pathway: by sequence model
Member: tRNA (guanine-N(7)-)-methyltransferase non-catalytic subunit TRM82, gene TRM82, UniProt A6ZYC3
  Location: Nucleus
  Function: Required for the formation of N(7)-methylguanine at position 46 (m7G46) in tRNA, a modification required to maintain stability of tRNAs; its absence resulting in tRNA decay. In the complex, it is required to stabilize and induce conformational changes of the catalytic subunit.
  Evidence for the pathway: by sequence model
